Pathway figure: mTORC1 as the main gateway to autophagy
Paper: mTORC1 as the main gateway to autophagy. Yoana Rabanal-Ruiz, et al. Essays Biochem. 2017 Dec 12;61(6):565-584. PMC5869864, F3
Candidate Homo sapiens genes, from OCR of the figure and alias matching: TFEB, ULK1, ATG13, ATG101, AMBRA1
Candidate Mus musculus genes, from OCR of the figure and alias matching: Tfeb, Ulk1, Atg13, Atg101, Ambra1

Caption: Schematic representation of the cellular signalling pathways governed by amino acids in the regulation of autophagy via mTORC1. Amino acid sufficiency activates the mTORC1 pathway which inhibits autophagy at multiple steps. Although the best-characterized mechanism via which mTORC1 inhibits autophagy involves the direct control of ULK1, mTORC1 also regulates Atg14-containing Vps34 complex and TFEB. In amino acid-rich conditions, mTORC1 binds to, phosphorylates and thereby inactivates the autophagy initiators ULK1 and Atg13, which are present in a complex with FIP200 and Atg101. Likewise, mTORC1 phosphorylates TFEB and TFE3 and this event facilitates the interaction between TFEB and TFE3 and the cytosolic chaperone 14-3-3 which retains them in the cytoplasm. In the absence of activating stimuli, autophagy is induced through the dissociation of mTORC1 from the ULK1 complex, thus relieving the inhibition of ULK1 which is then responsible of its own phosphorylation as well as phosphorylation of Atg13, FIP200 and Raptor. ULK1 is then able to activate this PI3K complex and promote autophagosome synthesis. In addition, mTORC1 inactivation leads to relocalization of TFEB and TFE3 to the nucleus where they cause the expression of multiple lysosomal and autophagy-related genes. This allows the cell to maintain a critical level of energy and metabolites for surviving the starvation condition.
